drumstick
KEGG ortholog K22535
Symbol: DRM

## Functional classification
KEGG Orthology (KO) > Brite Hierarchies > Protein families: genetic information processing > Transcription factors
Transcription factors > Eukaryotic type > Zinc finger > Cys2His2 others

## Genes in model organisms
Drosophila melanogaster (fruit fly): drm

## References
Iwaki DD et al. drumstick, bowl, and lines are required for patterning and cell rearrangement in the Drosophila embryonic hindgut. Dev Biol 240:611-26 (2001) PMID:11784087
